Regulation of Wnt / B-catenin signaling by small molecule compounds
Homo sapiens pathway, WikiPathways WP3664
Classified as: gastrointestinal carcinoma; altered Wnt signaling pathway; growth factor signaling pathway

The Wnt/B-catenin pathway begins with Wnt family activation by MBOAT that allows Wnt proteins to translocate out of a cell and bind to FZD and LRP to form a complex. This complex stimulates B-catenin to bind to the TF/LEF complex to regulate gene expression in the cell. Regulation of this pathway takes place at different levels. The Wnt signaling can be inhibited by DKK3, FZD7, SFRP4, FZD8, V3Nter, and Wnt antibodies or FZD antibodies that inhibit FZD and do not allow formation of FZD/LRP/Wnt complex. Another level of regulation is the destruction complex (TNKS/AXIN/GSK3B/APC/CK1a/CK1e) that is regulated by XAV939, DVL, IC261, and Pyrvinium to catalyze the breakdown of B-catenin, inhibiting its binding to the TCF/LEF complex. Several substances including retinoids, glucocorticoids, and ICG-001 inhibit the TCF/LEF complex to stop Wnt/B-catenin signaling pathways from promoting gene transcription. This pathway is based on figure 4 from White et al.


Proteins on this pathway have targeted assays available via the CPTAC Assay Portal.

How the pathway is wired:
- IWP-2 -| MBOAT (MBOAT1)
- MBOAT (MBOAT1) -> WNT (WNT1) (dashed line)
- WNT (WNT1) -> WNT (WNT1)
- WNT (WNT1) binds LRP (LRP1):FZD (FZD1) complex
- V3Nter; WNT antibodies (FZD8, DKK3, SFRP4, FZD7) -| WNT (WNT1)
- FZD antibodies -| LRP (LRP1):FZD (FZD1) complex
- DVL PDZ domains (NSC668036) -| DVL2
- DVL2 -> GSK3B:CK1E:APC:CSNK1A1:CTNNB1:TNKS:AXIN1 {Ub} complex
- XAV939 -| TNKS
- Pyrvinium -> CSNK1A1
- IC261 -| CK1E
- CTNNB1 => degradation
- (iCRT14, PRK222-815, PRK118-744, NC043, iCRT5, CGP049090, Retinoids, Glucocorticoids, PRK118-310, 1a,25-(OH)2D3, ICG-001, PRK115-584, iCRT3) -| LEF1:TCF4:CTNNB1 complex
- LEF1:TCF4:CTNNB1 complex drives transcription or translation of Gene transcription [nucleus]

Members (18): FZD8, LEF1, DKK3, SFRP4, FZD7, DVL2, LRP1, MBOAT1, FZD1, GSK3B, CK1E, WNT1, APC, TCF4, CSNK1A1, CTNNB1, TNKS, AXIN1

Compounds: iCRT14, NSC668036, PRK222-815, PRK118-744, IWP-2, NC043, iCRT5, CGP049090, Retinoids, XAV939, Pyrvinium, Glucocorticoids, PRK118-310, 1a,25-(OH)2D3, ICG-001, PRK115-584, iCRT3, IC261

Notes on components:
- PRK222-815: Identifier Not Found
- PRK118-744: Identifier Not Found
- LRP (LRP1): LRP Not Specified
- PRK118-310: Identifier Not Found
- FZD (FZD1): FZD Not Specified
- PRK115-584: Identifier Not Found
- WNT (WNT1): Wnt Not Specified
References:
- White BD et al. (2012) Dysregulation of Wnt/β-catenin signaling in gastrointestinal cancers. Gastroenterology. PMID 22155636